# Alangimarckine
KEGG compound C09328

Properties:
* Formula: C29H37N3O3
* Exact mass: 475.2835
* Mol weight: 475.62

Reactions:
* Deoxytubulosine <=> Alangimarckine (R05896)

Pathways:
* Isoquinoline alkaloid biosynthesis (map00950)

Classification:
* Phytochemical compounds > Alkaloids > Alkaloids derived from tyrosine > Isoquinoline alkaloids

Cross-references:
* CAS: 13849-53-1
* PubChem: 11519
* KNApSAcK: C00001796
* NIKKAJI: J38.518B
